Candidate Homo sapiens genes, from OCR of the figure and alias matching: RBP4, FSHR, STRA6, NANOS2, LRAT, RXRA, RDH10, STRA8, SOHLH2, ALDH1A1, CYP26B1, CRABP2

Caption: The possible paracrine mechanisms controlling differentiation of spermatogonia in adult testis. The spermatogenic cells arise from differentiation of undifferentiated type A spermatogonia (2n). The Ap spermatogonia can divide to form an Ap and a differentiatimg type B spermatogonia (2n) through the cycle of the seminiferous epithelium stages VIII to IX. B spermatogonia divide randomly and differentiate to form primary (4n) and secondary spermatocytes (2n) through meiotic divisions. The secondary spermatocytes proceed through the rest of meiosis to form elongating spermatids (n). Differentiation of spermatogonia occurs during stages of VII-VIII when the RA concentration is at the highest levels. FSH is necessary for early-stage of spermatogonia differentiation and their meiotic entry. FSH induces spermatogonia differentiation and their meiotic entry thorough controlling RA signaling and several growth factors acting on the early stages of mammalian spermatogenesis. In one hand, FSH probably induces the activation of RA signaling pathway notably through increase Rdh10, Aldh1a1, Crabp2 in Sertoli cells and decrease Crabp1 in spermatogonia and thereby provide a robust paracrine factor necessary for induction of spermatogonia differentiation. In another hand, FSH induces components of signaling pathways regulated by RA signaling such as Sohlh1/2, Kit ligand, DMRT, BMP4 and NRGs along with transcription factors that are important for proliferation and differentiation of spermatogonia and their meiotic entry. Exogenous and endogenous factors are represented in Sertoli and germ cells, respectively. Black arrows refer to retinol metabolism and RA signaling pathway. The succession of the various types of germ cells during the stages of VIII-IX seminiferous epithelium is represented between Sertoli cells: AS, undifferentiated type A spermatogonia; BS, differentiating type B spermatogonia; PS, pre-leptotene or primary spermatocytes; SS, secondary spermatocytes; ES, elongating spermatocytes. FSH, Follicle Stimulating Hormone, FSHR, Follicle Stimulating Hormone receptor; KL, Kit ligand ligand; DMRT, Doublesex And Mab-3 Related Transcription Factor; BMP4, Bone Morphogenetic Protein 4; NRG, Neuregulin; BTB, blood testis barrier
Paper: FSH regulates RA signaling to commit spermatogonia into differentiation pathway and meiosis. Maryam Khanehzad, et al. Reprod Biol Endocrinol. 2021;19:4. PMC7789255, F2
Pathway figure: Possible paracrine mechanisms controlling differentiation of spermatogonia in adult testis
